A drug

## Properties
  Formula: C42H57ClN4O5S
  Exact mass: 764.3738
  Mol weight: 765.44

## Efficacy
  Antineoplastic, MCL-1 inhibitor

## Targets
  MCL1

## Pathways of the targets
  PI3K-Akt signaling pathway (hsa04151)
  Apoptosis (hsa04210)
  JAK-STAT signaling pathway (hsa04630)

The drug described above: Murizatoclax (USAN/INN)
KEGG drug D11962

## Classification
  Target-based classification of drugs > Not elsewhere classified > Cellular process > Apoptosis > MCL1

## Cross-references
  CAS: 2245848-05-7
  PubChem: 497620375
